Mir208a (MGI:MGI:2676883)
GO-CAM causal activity model. Organism: Mus musculus.

Annotated activities:
- Mir208a acts causally upstream of or within heart growth [mutant phenotype: PMID 17379774]
- Mir208a acts causally upstream of or within cardiac muscle cell development [mutant phenotype: PMID 17379774]
- Mir208a acts causally upstream of or within response to oxygen levels [direct assay: PMID 19188439]
- Mir208a acts causally upstream of or within regulation of gene expression [mutant phenotype: PMID 19726871]
- Mir208a acts causally upstream of or within cellular response to mechanical stimulus [mutant phenotype: PMID 17379774]
- Mir208a acts causally upstream of or within muscle cell development [mutant phenotype: PMID 19922871]
- Mir208a acts causally upstream of or within cardiac conduction [mutant phenotype: PMID 19726871]
- Mir208a acts causally upstream of or within regulation of heart growth [direct assay: PMID 19726871]